GUSB, glucuronidase, beta (Homo sapiens)

Lipid-related gene in the LIPID MAPS Proteome Database (LMP005477). Gene ID 2990. UniProt P08236.

Synonyms: BG; MPS7
Map Location: 7q21.11
EC Number: 3.2.1.31
Summary: This gene encodes a hydrolase that degrades glycosaminoglycans, including heparan sulfate, dermatan sulfate, and chondroitin-4,6-sulfate. The enzyme forms a homotetramer that is localized to the lysosome. Mutations in this gene result in mucopolysaccharidosis type VII. Alternative splicing results in multiple transcript variants. There are many pseudogenes of this locus in the human genome.[provided by RefSeq, May 2014]
Catalytic Activity: A beta-D-glucuronoside + H(2)O = D-glucuronate + an alcohol.
Disease: Mucopolysaccharidosis 7 (MPS7) [MIM
Disease: Note=Mucopolysaccharidosis type 7 is associated with non- immune hydrops fetalis, a generalized edema of the fetus with fluid accumulation in the body cavities due to non-immune causes. Non-immune hydrops fetalis is not a diagnosis in itself but a symptom, a feature of many genetic disorders, and the end-stage of a wide variety of disorders.
Enzyme Regulation: Inhibited by L-aspartic acid.
Function: Plays an important role in the degradation of dermatan and keratan sulfates.
Ptm: N-linked glycosylated with 3 to 4 oligosaccharide chains. {ECO
Similarity: Belongs to the glycosyl hydrolase 2 family.
Subcellular Location: Lysosome.
Subunit: Homotetramer.
KEGG pathways: Lysosome
Reactome pathways: HS-GAG degradation; Hyaluronan uptake and degradation
GO function: beta-glucuronidase activity (TAS)
GO process: carbohydrate metabolic process (TAS); glycosaminoglycan catabolic process (TAS); glycosaminoglycan metabolic process (TAS); hyaluronan catabolic process (TAS); hyaluronan metabolic process (TAS); small molecule metabolic process (TAS)
GO component: extracellular vesicular exosome (IDA); intracellular membrane-bounded organelle (IDA); lysosomal lumen (TAS); membrane (IDA)
Domains: Galactose-binding domain-like; Glycoside hydrolase superfamily; Glycoside hydrolase, catalytic domain; Glycoside hydrolase, family 2; Glycoside hydrolase, family 2, TIM barrel; Glycoside hydrolase, family 2, active site; Glycoside hydrolase, family 2, conserved site; Glycoside hydrolase, family 2, immunoglobulin-like beta-sandwich; Glycoside hydrolase, family 2/20, immunoglobulin-like beta-sandwich domain; Glycosyl hydrolases family 2, sugar binding domain